Candidate Homo sapiens genes, from OCR of the figure and alias matching: WNT1, WNT2, WNT2B, WNT3, WNT3A, WNT4, WNT6, WNT7A, WNT7B, WNT8A, WNT8B, WNT9A, WNT9B, WNT10A, WNT10B, WNT11, WNT16, WNT5A, WNT5B, DVL1, DVL1P1, DVL2, DVL3, IFT81, CTNNB1, HNF4A, LRP6

Caption: *, denotes “activation” in response to Wnt3a.
Paper: Differential mediation of the Wnt canonical pathway by mammalian Dishevelleds-1, -2, and -3. Yi-Nan Lee, et al. Cell Signal. ;20(2):443-452. PMC2233603, F7
Pathway figure: Differential mediation of the Wnt canonical pathway by mammalian Dishevelleds-1, -2, and -3
